Compound: Gomphrenin-I
KEGG compound C08544

Properties
- Formula: C24H26N2O13
- Exact mass: 550.1435
- Mol weight: 550.47

Reactions
- Betanidin + UDP-glucose <=> Gomphrenin-I + UDP (R08830, EC 2.4.1.-)

Pathways
- Betalain biosynthesis (map00965)
- Metabolic pathways (map01100)
- Biosynthesis of secondary metabolites (map01110)

Classification
- Phytochemical compounds > Amino acid related compounds > Betalains > Betacyanins

Cross-references
- CAS: 17008-59-2
- PubChem: 10737
- KNApSAcK: C00001588
- NIKKAJI: J624.061E
